Transcription factor: DBP (D-box binding PAR bZIP transcription factor)
Species: Homo sapiens
Database: TRRUST v2
Content: regulatory links found by sentence-based text mining and checked by hand

Activated targets (3):
- CYP7A1 (cytochrome P450 family 7 subfamily A member 1): PMID 8617210
- CYP3A4 (cytochrome P450 family 3 subfamily A member 4): PMID 18004209
- ALDOB (aldolase, fructose-bisphosphate B): PMID 8383844

Targets, direction not stated (1):
- ACKR1 (atypical chemokine receptor 1 (Duffy blood group)): PMID 22122911
